Reaction: NAD(P) (MNXM137) + 4-hydroxybutanoate (MNXM728793) = NAD(P)H (MNXM162231) + succinate semialdehyde (MNXM172)
Not balanced or not checked.
Compounds:
- NAD(P) (MNXM137; metacycM:NAD-P-OR-NOP), C21H25N7O14P2*, charge -1, SMILES [*]O[C@@H]1[C@H](O)[C@@H](COP(=O)([O-])OP(=O)([O-])OC[C@H]2O[C@@H]([N+]3=CC=CC(C(N)=O)=C3)[C@H](O)[C@@H]2O)O[C@H]1N1C=NC2=C(N)N=CN=C21
- 4-hydroxybutanoate (MNXM728793; chebi:16724), C4H7O3, charge -1, SMILES O=C([O-])CCCO
- NAD(P)H (MNXM162231; metacycM:NADH-P-OR-NOP), C21H26N7O14P2*, charge -2, SMILES [*]O[C@@H]1[C@H](O)[C@@H](COP(=O)([O-])OP(=O)([O-])OC[C@H]2O[C@@H](N3C=CCC(C(N)=O)=C3)[C@H](O)[C@@H]2O)O[C@H]1N1C=NC2=C1N=CN=C2N
- succinate semialdehyde (MNXM172; chebi:57706), C4H5O3, charge -1, SMILES O=CCCC(=O)[O-]

The same reaction in each source database:
- ModelSEED: H+ + 4-Oxobutanoate + NADH-P-OR-NOP = 4-Hydroxybutanoate + NAD-P-OR-NOP

Names: RXN-6903.c; RXN-6903.m; succinate-semialdehyde dehydrogenase [NAD(P)(+)]
EC numbers: 1.2.1.-; 1.2.1.16 (succinate-semialdehyde dehydrogenase [NAD(P)(+)])
Source identifiers: ModelSEED rxn24214, ModelSEED rxn28329
MetaNetX MNXR176930
